Organism: Homo sapiens

Receptors in cell-cell communication lists:
PGR (Progesterone receptor): listed by MetaLinksDB; metabolite binding; score 800; metabolite activation

Ligand: Norelgestromin